MAP1A: innate immunity interactions
Curated in InnateDB. Organism: Homo sapiens.

- MAP1A interacts with RHOB (physical association). two hybrid, PMID 19637314